EC 3.1.1.63: 11-cis-retinyl-palmitate hydrolase (BRENDA)
Reaction: 11-cis-retinyl palmitate + H2O = 11-cis-retinol + palmitate
Class: Hydrolases > Acting on ester bonds > Carboxylic-ester hydrolases
KEGG pathways: Retinol metabolism

Protein:
- Homo sapiens, Bos taurus, Gallus gallus [Blaner 1987, Blaner W.S.; Prystowsky 1984, Bustamante 1995, Mata 1998a, Mata 1996, Mata 1998b]

Natural substrates and products:
- the hydrolysis of 11-cis retinyl esters in the retinal pigment epithelium membrane constitutes a novel pathway of visual chromophore biosynthesis; Bos taurus [Mata 1998b]

Substrates and products:
- all-trans-retinyl palmitate and cholesteryl oleate may be hydrolyzed at the same non-specific catalytic site, it is very likely that 11-cis-retinyl palmitate is hydrolyzed at a discrete catalytic site; Bos taurus [Mata 1998a]
- also hydrolyzes all-trans-retinol with lower activity; Bos taurus [Blaner W.S.; Prystowsky 1984]
- the 11-cis-isomer is hydrolyzed at a much higher rate than the other isomers, 9-cis, 13-cis, and all-trans-retinyl palmitate; Bos taurus [Mata 1998a]
- 11-cis-retinyl palmitate + H2O -> 11-cis-retinol + palmitate; Homo sapiens, Bos taurus [Blaner 1987, Blaner W.S.; Prystowsky 1984, Mata 1998a, Mata 1996, Mata 1998b]
- 11-cis-retinyl palmitate + H2O -> 11-cis-retinol + palmitate (all-trans-retinyl palmitate is hydrolyzed with higher specificity); Gallus gallus [Bustamante 1995]

Activators (+):
- no detergents required; Homo sapiens [Blaner 1987]

Inhibitors (-):
- the distinctive apparent inhibition constants for NEM-induced inhibition of 11-cis retinyl-palmitate hydrolase and the all-trans-retinyl-palmitate hydrolase activity suggest a fundamental difference in the amino acid composition at the active site of the enzyme(s); Bos taurus [Mata 1996]
- all-trans-retinyl bromoacetate (0.05 mM 50% inhibition); Bos taurus [Blaner W.S.; Prystowsky 1984]
- all-trans-retinyl palmitate (weak inhibition); Homo sapiens [Blaner 1987]
- NEM (inhibits all-trans retinyl-palmitate hydrolase and 11-cis-retinyl-palmitate hydrolase activity of the liver enzyme, inhibits all-trans-retinyl-palmitate hydrolase activity of the pigment epithelium, 1-cis-retinyl-palmitate hydrolase activity of the pigment epithelium is unaffected); Bos taurus [Mata 1996]
- triolein (inhibits all-trans retinyl-palmitate hydrolase and 11-cis-retinyl-palmitate hydrolase activity of the liver enzyme, inhibits all-trans-retinyl-palmitate hydrolase activity of the pigment epithelium, 1-cis-retinyl-palmitate hydrolase activity of the pigment epithelium is unaffected); Bos taurus [Mata 1996]

Ki:
- 0.05 mM for all-trans-retinyl bromoacetate; Bos taurus [Blaner W.S.; Prystowsky 1984]

KM:
- 0.004 mM for 11-cis-retinyl palmitate (enzyme from retinal pigment epithelium); Gallus gallus [Bustamante 1995]
- 0.0185 mM for 11-cis-retinyl palmitate (enzyme from retina); Gallus gallus [Bustamante 1995]
- 0.019 mM for 11-cis-retinyl palmitate; Homo sapiens [Blaner 1987]
- 0.66 mM for 11-cis-retinyl palmitate; Bos taurus [Blaner W.S.; Prystowsky 1984]

Localisation:
- microsome; Bos taurus [Blaner W.S.; Prystowsky 1984]
- plasma membrane; Bos taurus [Mata 1998a, Mata 1998b]

Source tissue:
- liver; Bos taurus [Mata 1996]
- retina; Gallus gallus [Bustamante 1995]
- retinal pigment epithelium; Homo sapiens, Bos taurus [Blaner 1987, Blaner W.S.; Prystowsky 1984, Mata 1998a, Mata 1996, Mata 1998b]
- retinal pigment epithelium (membrane); Gallus gallus [Bustamante 1995]

pH optimum:
- 8-9; Bos taurus [Blaner W.S.; Prystowsky 1984]
- 8.5 (addition of 1.0% sodium taurocholate); Homo sapiens [Blaner 1987]

pH range:
- 7-9.5 (pH 7.0: about 60% of maximal activity, pH 9.5: about 30% of maximal activity); Homo sapiens [Blaner 1987]

Thermal stability:
- 50 °C (10 min, complete loss of activity); Homo sapiens [Blaner 1987]

Storage:
- -20°C, overnight storage of cell homogenate, no loss of activity; Homo sapiens [Blaner 1987]

References:
[Blaner 1987] Blaner, W.S.; Das, S.R.; Gouras, P.; Flood, M.T. Hydrolysis of 11-cis- and all-trans-retinyl palmitate by homogenates of human retinal epithelial cells (1987), J. Biol. Chem., 262, 53-58.
[Blaner W.S.; Prystowsky 1984] Blaner W.S.; Prystowsky, J.H.; Smith, J.E.; Goodman, D.S. Rat liver retinyl palmitate hydrolase activity. Relationship to cholesteryl oleate and triolein hydrolase activities (1984), Biochim. Biophys. Acta, 794, 419-427.
[Bustamante 1995] Bustamante, J.J.; Ziari, S.; Ramirez, R.D.; Tsin, A.T.C. Retinyl ester hydrolase and the visual cycle in the chicken eye (1995), Am. J. Physiol., 269, R1346-R1350.
[Mata 1998a] Mata, J.R.; Mata, N.L.; Tsin, A.T.C. Substrate specificity of retinyl ester hydrolase activity in retinal pigment epithelium (1998), J. Lipid Res., 39, 604-612.
[Mata 1996] Mata, N.L.; Mata, J.R.; Tsin, A.T.C. Comparison of retinyl ester hydrolase activities in bovine liver and retinal pigment epithelium (1996), J. Lipid Res., 37, 1947-1952.
[Mata 1998b] Mata, N.L.; Tsin, A.T.C. Distribution of 11-cis LRAT, 11-cis RD and 11-cis REH in bovine retinal pigment epithelium membranes (1998), Biochim. Biophys. Acta, 1394, 16-22.